Engineered in vitro GDP‐mannose pathway with enzymes from different microorganisms expressed in E
One pot synthesis of GDP‐mannose by a multi‐enzyme cascade for enzymatic assembly of lipid‐linked oligosaccharides. Thomas F.T. Rexer, et al. Biotechnol Bioeng. 2018 Jan;115(1):192-205. PMC5765510, F1

Engineered in vitro GDP‐mannose pathway with enzymes from different microorganisms expressed in E. coli: Glucokinase (His6‐Glk), phosphomannomutase (ManB‐His6) and mannose‐1‐phosphateguanyltransferase (ManC), inorganic pyrophosphatase (PmPpA‐His6), 1‐domain polyphosphate kinase 2 (His6‐1D‐Ppk2) in vitro coupled to β‐1,4‐mannosyltransferase (Alg1ΔTM) for the production of phytanyl‐PP‐(GlcNAc)2‐Man1 with GDP‐mannose regeneration
